NAD+ + L-Glutamic acid + H2O = NADH + 2-Oxo-glutaric acid + NH3 ( Glutamic acid and Glutamine metabolism )

Organism: Homo sapiens
Source: INOH (Pathway Commons 12) MI0034932

Steps:

Reaction 1: Oxidation/reduction
2-Oxo-glutaric acid + NH3 + NADH <=> NAD+ + H2O + L-Glutamic acid
Location: cell
Catalysed by: GLUD1 | GLUD2
Follows, from another pathway: ATP + L-Glutamic acid + NH3 = ADP + L-Glutamine + Orthophosphate ( Glutamic acid and Glutamine metabolism )

Members (2): GLUD1, GLUD2